Complex: Cyclin B3-CDK2 complex
Organism: Mus musculus
Complex Portal accession: CPX-2071
Assembly: Heterodimer

Required for G2 to M phase transition of the mitotic cell cycle. Complex formation enables substrate binding to the kinase, leads to a rearrangement of the catalytic site and exposes Thr-161 of CDK2 for phosphorylation and subsequent activation.

Gene Ontology: cyclin B3-CDK2 complex (GO:0097127); G2/M transition of mitotic cell cycle (GO:0000086)

Components:
- Cdk2 (Cyclin-dependent kinase 2, UniProt P97377), 1 copy
- Ccnb3 (G2/mitotic-specific cyclin-B3, UniProt Q810T2), 1 copy

Evidence: biological system reconstruction evidence based on orthology evidence used in manual assertion (ECO:0005544)